Acot2, acyl-CoA thioesterase 2 (Mus musculus)

Lipid-related gene in the LIPID MAPS Proteome Database (LMP002901). Gene ID 171210. UniProt Q6P2K2.

Synonyms: AA571646; MTE-I; Mte1
Map Location: 12 12 D3
GO function: acyl-CoA hydrolase activity (TAS)
GO process: acyl-CoA metabolic process (TAS)
GO component: mitochondrion (IDA)
Domains: Acyl-CoA thioester hydrolase/bile acid-CoA amino acid N-acetyltransferase; Acyl-CoA thioesterase, long chain; Alpha/Beta hydrolase fold; BAAT/Acyl-CoA thioester hydrolase C-terminal